CFL2: pathway-derived functional interactions
Reactome functional interaction network. Organism: Homo sapiens.

CFL2 is acted on by [activation] LIMK1.